A human gene variant entry

Variations
- mutation P1068L; ClinVar: 14801; dbSNP: rs121912425

Networks
- Spinocerebellar ataxia (nt06462)
- Pathways of neurodegeneration (nt06466)
- Calcium signaling (nt06528)

Diseases
- Spinocerebellar ataxia (SCA) (H00063)

This variant is ITPR1 reduced expression.
KEGG variant 3708v2, Homo sapiens
Type: Loss of function
Gene: ITPR1  inositol 1,4,5-trisphosphate receptor type 1

References
- Hara K et al. Total deletion and a missense mutation of ITPR1 in Japanese SCA15 families. Neurology 71:547-51 (2008) PMID:18579805
